# Fatty acid synthase (gene FASN, UniProt P49327, HMDBP00035, locus 17q25); also called 3-hydroxypalmitoyl-[acyl-carrier-protein] dehydratase, 3-oxoacyl-[acyl-carrier-protein] reductase, 3-oxoacyl-[acyl-carrier-protein] synthase, Enoyl-[acyl-carrier-protein] reductase, Oleoyl-[acyl-carrier-protein] hydrolase, [Acyl-carrier-protein] S-acetyltransferase, [Acyl-carrier-protein] S-malonyltransferase

Organism: Homo sapiens
Type: enzyme
EC: 2.3.1.85, 2.3.1.38, 2.3.1.39, 2.3.1.41, 1.1.1.100, 4.2.1.59, 1.3.1.39, 3.1.2.14
Location: Cytoplasm; Melanosome
General function: Involved in transferase activity
Specific function: Fatty acid synthetase catalyzes the formation of long-chain fatty acids from acetyl-CoA, malonyl-CoA and NADPH. This multifunctional protein has 7 catalytic activities and an acyl carrier protein.
Domains: Acyl_transf_1 (PF00698), ADH_zinc_N (PF00107), ketoacyl-synt (PF00109), Ketoacyl-synt_C (PF02801), KR (PF08659), Methyltransf_12 (PF08242), PP-binding (PF00550), Thioesterase (PF00975)

## Reactions
Acetyl-CoA+n malonyl-CoA+2n NADPH = a long-chain fatty acid + (n + 1) CoA+n CO(2) + 2n NADP(+) (experimental data)
Acetyl-CoA+[acyl-carrier-protein] = Coenzyme A+acetyl-[acyl-carrier-protein] (experimental data)
Malonyl-CoA+[acyl-carrier-protein] = Coenzyme A+malonyl-[acyl-carrier-protein] (experimental data)
Acyl-[acyl-carrier-protein] + malonyl-[acyl-carrier-protein] = 3-oxoacyl-[acyl-carrier-protein] + CO(2) + [acyl-carrier-protein] (experimental data)
(3R)-3-hydroxyacyl-[acyl-carrier-protein] + NADP = 3-oxoacyl-[acyl-carrier-protein] + NADPH (experimental data)
A (3R)-3-hydroxyacyl-[acyl-carrier protein] = a trans-2-enoyl-[acyl-carrier protein] + Water (experimental data)
Acyl-[acyl-carrier-protein] + NADP = trans-2,3-dehydroacyl-[acyl-carrier-protein] + NADPH (experimental data)
Oleoyl-[acyl-carrier-protein] + Water = [acyl-carrier-protein] + Oleic acid (experimental data)
Acetyl-CoA+Acyl-carrier protein = Coenzyme A+Acetyl-[acyl-carrier protein] (experimental data; R01624)
Malonyl-CoA+Acyl-carrier protein = Coenzyme A+Malonyl-[acyl-carrier protein] (experimental data; R01626)
Hexadecanoyl-[acp] + Water = Acyl-carrier protein + Palmitic acid (experimental data; R01706)
Acetyl-[acyl-carrier protein] + Malonyl-[acyl-carrier protein] = Acetoacetyl-[acp] + Carbon dioxide + Acyl-carrier protein (experimental data; R04355)
(3R)-3-Hydroxybutanoyl-[acyl-carrier protein] = But-2-enoyl-[acyl-carrier protein] + Water (experimental data; R04428)
Butyryl-[acp] + NADP = But-2-enoyl-[acyl-carrier protein] + NADPH+Hydrogen Ion (experimental data; R04430)
(3R)-3-Hydroxybutanoyl-[acyl-carrier protein] + NADP = Acetoacetyl-[acp] + NADPH+Hydrogen Ion (experimental data; R04533)
(3R)-3-Hydroxydecanoyl-[acyl-carrier protein] + NADP = 3-Oxodecanoyl-[acp] + NADPH (experimental data; R04534)
(3R)-3-Hydroxydecanoyl-[acyl-carrier protein] = trans-Dec-2-enoyl-[acp] + Water (experimental data; R04535)
(3R)-3-Hydroxyoctanoyl-[acyl-carrier protein] + NADP = 3-Oxooctanoyl-[acp] + NADPH+Hydrogen Ion (experimental data; R04536)
(3R)-3-Hydroxyoctanoyl-[acyl-carrier protein] = trans-Oct-2-enoyl-[acp] + Water (experimental data; R04537)
(3R)-3-Hydroxypalmitoyl-[acyl-carrier protein] + NADP = 3-Oxohexadecanoyl-[acp] + NADPH+Hydrogen Ion (experimental data; R04543)
(3R)-3-Hydroxypalmitoyl-[acyl-carrier protein] = trans-Hexadec-2-enoyl-[acp] + Water (experimental data; R04544)
(3R)-3-Hydroxytetradecanoyl-[acyl-carrier protein] + NADP = 3-Oxotetradecanoyl-[acp] + NADPH+Hydrogen Ion (experimental data; R04566)
(3R)-3-Hydroxytetradecanoyl-[acyl-carrier protein] = trans-Tetradec-2-enoyl-[acp] + Water (experimental data; R04568)
Dodecanoyl-[acyl-carrier protein] + NADP = trans-Dodec-2-enoyl-[acp] + NADPH+Hydrogen Ion (experimental data; R04725)
Dodecanoyl-[acyl-carrier protein] + Malonyl-[acyl-carrier protein] = 3-Oxotetradecanoyl-[acp] + Carbon dioxide + Acyl-carrier protein (experimental data; R04726)
Butyryl-[acp] + Malonyl-[acyl-carrier protein] = 3-Oxohexanoyl-[acp] + Carbon dioxide + Acyl-carrier protein (experimental data; R04952)
(R)-3-Hydroxyhexanoyl-[acp] + NADP = 3-Oxohexanoyl-[acp] + NADPH+Hydrogen Ion (experimental data; R04953)
(R)-3-Hydroxyhexanoyl-[acp] = trans-Hex-2-enoyl-[acp] + Water (experimental data; R04954)
Hexanoyl-[acp] + NADP = trans-Hex-2-enoyl-[acp] + NADPH+Hydrogen Ion (experimental data; R04956)
Hexanoyl-[acp] + Malonyl-[acyl-carrier protein] = 3-Oxooctanoyl-[acp] + Carbon dioxide + Acyl-carrier protein (experimental data; R04957)
Octanoyl-[acp] + NADP = trans-Oct-2-enoyl-[acp] + NADPH+Hydrogen Ion (experimental data; R04959)
Octanoyl-[acp] + Malonyl-[acyl-carrier protein] = 3-Oxodecanoyl-[acp] + Carbon dioxide + Acyl-carrier protein (experimental data; R04960)
Decanoyl-[acp] + NADP = trans-Dec-2-enoyl-[acp] + NADPH+Hydrogen Ion (experimental data; R04962)
Decanoyl-[acp] + Malonyl-[acyl-carrier protein] = 3-Oxododecanoyl-[acp] + Carbon dioxide + Acyl-carrier protein (experimental data; R04963)
(R)-3-Hydroxydodecanoyl-[acp] = trans-Dodec-2-enoyl-[acp] + Water (experimental data; R04965)
Tetradecanoyl-[acp] + NADP = trans-Tetradec-2-enoyl-[acp] + NADPH+Hydrogen Ion (experimental data; R04967)
Tetradecanoyl-[acp] + Malonyl-[acyl-carrier protein] = 3-Oxohexadecanoyl-[acp] + Carbon dioxide + Acyl-carrier protein (experimental data; R04968)
Hexadecanoyl-[acp] + NADP = trans-Hexadec-2-enoyl-[acp] + NADPH+Hydrogen Ion (experimental data; R04970)
Tetradecanoyl-[acp] + Water = Acyl-carrier protein + Myristic acid (experimental data; R08159)

## Pathways
fatty acid biosynthesis (map00061); Fatty Acid Biosynthesis (SMP00456); Insulin signaling pathway (map04910)

## Associated metabolites
NADP; NADPH; Palmitic acid; Malonyl-CoA; Acetyl-CoA; Coenzyme A; Carbon dioxide; Water; Pantetheine 4'-phosphate; Tridecanoic acid; Myristic acid; Heptadecanoyl CoA; Stearic acid; Arachidonic acid; Arachidic acid; Heptadecanoic acid; Pentadecanoic acid; Tetracosatetraenoyl CoA; (R)-3-Hydroxyoctanoic acid; 3-Oxodecanoic acid; (R)-3-Hydroxydecanoic acid; trans-Dec-2-enoic acid; 3-Oxododecanoic acid; (R)-3-Hydroxydodecanoic acid; trans-Dodec-2-enoic acid; 3-Oxotetradecanoic acid; (R)-3-Hydroxy-tetradecanoic acid; trans-Tetra-dec-2-enoic acid; 3-Oxohexadecanoic acid; (R)-3-Hydroxy-hexadecanoic acid; Trans-Hexa-dec-2-enoic acid; (R)-3-Hydroxy-Octadecanoic acid; Cerulenin (PMID 10102370, 11245456, 12181752, 11752352, 20373869, 17168665, 15878185); Orlistat (PMID 15026345, 15138278, 15870086, 16091048, 16749788, 11752352); Oleic acid; Hydrogen Ion

## Gene Ontology
Biological process: fatty acid metabolic process; energy reserve metabolic process; fatty acid biosynthetic process; long-chain fatty-acyl-CoA biosynthetic process; positive regulation of cellular metabolic process; triglyceride biosynthetic process; pantothenate metabolic process
Cellular component: cytosol; mitochondrion; plasma membrane; Golgi apparatus; melanosome; glycogen granule
Function: ion binding; cation binding; metal ion binding; hydrolase activity, acting on ester bonds; binding; catalytic activity; hydrolase activity; transition metal ion binding; zinc ion binding; transferase activity; cofactor binding; carboxylic acid binding; amino acid binding; phosphopantetheine binding; oxidoreductase activity; transporter activity; substrate-specific transporter activity; acyl carrier activity
Molecular function: nucleotide binding; zinc ion binding; [acyl-carrier-protein] S-malonyltransferase activity; 3-hydroxyoctanoyl-[acyl-carrier-protein] dehydratase activity; 3-hydroxypalmitoyl-[acyl-carrier-protein] dehydratase activity; 3-oxoacyl-[acyl-carrier-protein] reductase (NADPH) activity; 3-oxoacyl-[acyl-carrier-protein] synthase activity; [acyl-carrier-protein] S-acetyltransferase activity; enoyl-[acyl-carrier-protein] reductase (NADPH, B-specific) activity; fatty acid synthase activity; myristoyl-[acyl-carrier-protein] hydrolase activity; oleoyl-[acyl-carrier-protein] hydrolase activity; palmitoyl-[acyl-carrier-protein] hydrolase activity
Process: metabolic process; biosynthetic process; oxidation reduction

## References
PMID 15489334, PMID 19608861, PMID 18669648, PMID 19369195, PMID 15302935, PMID 17081983, PMID 19413330, PMID 16964243, PMID 7567999, PMID 16625196, PMID 8022791, PMID 7595075, PMID 17081065, PMID 11756679, PMID 15507492, PMID 18022563, PMID 17618296